Possible Homo sapiens genes, matched automatically to the figure's text: PTEN, IRS1, TIGAR, SCO2

Caption: Signalling events which determine glucose utilization within the cell. The PI3K-AKT-mTOR-pathway promotes the glycolytic phenotype at various sites via the direct modulation of target proteins as well as on the transcriptional and translational level (for review see ; ). One key event supporting aerobic glycolysis is the elevated translation of HIF-1α, the effects of which are illustrated in and discussed in the text. Mitochondrial ROS activate the PI3K-AKT-mTOR-pathway via redox-mediated inhibition of PTEN. Active AMPK and rapamycin negatively regulate PI3K-signalling via suppression of mTORC1. Active AMPK also regulates a glucose-dependent cell cycle checkpoint via phosphorylation of p53. Intact p53 can further directly regulate both glycolysis and OXPHOS via transactivation of its target genes TIGAR and SCO2. Intracellular proteins conferring a suppressive effect on PI3K signalling are indicated in dark blue colour, whereas those which promote this pathway and enable the glycolytic phenotype are indicated in light blue colour.
Paper: The Role of Glucose Metabolism and Glucose-Associated Signalling in Cancer. Rainer Wittig, et al. Perspect Medicin Chem. 2007;1:64-82. PMC2754915, Figure 3
Pathway figure: Signalling events which determine glucose utilization within the cell
